7-fluoro-2-oxo-4-(2-(4-(thieno(3,2-c)pyridin-4-yl)piperazin-1-yl)ethyl)-1,2-dihydroquinoline-1-acetamide
Homo sapiens, Comparative Toxicogenomics Database, MeSH C416534

7-fluoro-2-oxo-4-(2-(4-(thieno(3,2-c)pyridin-4-yl)piperazin-1-yl)ethyl)-1,2-dihydroquinoline-1-acetamide affects the activity of protein:
- DRD1, DRD4, HTR2A, HTR7 (PMID 23611293)
